MNXR133671: biotin carboxylase

Reaction: hydrogencarbonate + ATP + H2O = CO2 + ADP + phosphate
Not balanced or not checked.
EC numbers: 6.3.4.14 (biotin carboxylase)

The same reaction in each source database:
- SABIO-RK 8073: ATP + H2O + Hydrogencarbonate = ADP + Phosphate + CO2
